Organism: Thermoanaerobacter pseudethanolicus (strain ATCC 33223 / 39E) (Clostridium thermohydrosulfuricum)

Sub-pathway: L-leucine from 3-methyl-2-oxobutanoate
Step 2 of 4: 3-isopropylmalate dehydratase large subunit, gene leuC (Teth39_0016), UniProt B0KAH5, EC 4.2.1.33
  (2R,3S)-3-isopropylmalate = (2S)-2-isopropylmalate [RHEA:32287]
  Cofactors: [4Fe-4S] cluster
  Evidence for the pathway: by sequence model

Pathway: L-leucine biosynthesis (amino-acid biosynthesis) in Thermoanaerobacter pseudethanolicus (strain ATCC 33223 / 39E) (Clostridium thermohydrosulfuricum).
